Glyoxylate and dicarboxylate metabolism in Homo sapiens
Subsystem of Recon 2, a genome-scale metabolic model of Homo sapiens, version 2.04. It holds 15 reactions and 30 genes.

1. glyoxylate oxidase (GLXO1), EC 1.2.3.5
   Water + Nicotinamide adenine dinucleotide + glyoxylate -> 2 proton + Nicotinamide adenine dinucleotide - reduced + oxalate(2-)  (cytosol)
   Genes: (LDHA) or (UEVLD) or (LDHB and LDHA) or (LDHD) or (LDHAL6B) or (LDHB) or (LDHAL6A) or (LDHC) or (LDHD) or (LDHC)
   Evidence: PMID 12768081, 9038835, 9604807, 9783918

2. Glycolate dehydrogenase (NADP) (GLYCLTDy), EC 1.1.1.79
   proton + Nicotinamide adenine dinucleotide phosphate - reduced + glyoxylate -> Nicotinamide adenine dinucleotide phosphate + glycolate  (cytosol)
   Genes: GRHPR
   Evidence: PMID 1252411, 15240345, 2689175

3. Glycolate dehydrogenase (NADP), mitochondrial (GLYCLTDym), EC 1.1.1.79
   proton + Nicotinamide adenine dinucleotide phosphate - reduced + glyoxylate -> Nicotinamide adenine dinucleotide phosphate + glycolate  (mitochondrion)
   Evidence: PMID 1252411, 15240345, 15849464

4. Glycolate oxidase, peroxisome (GLYCTO1p), EC 1.1.3.15
   O2 + glycolate -> Hydrogen peroxide + glyoxylate  (peroxisome)
   Genes: (HAO2) or (HAO1) or (HAO2)
   Evidence: PMID 10777549, 4705431, 9038835

5. glyoxylate oxidase, peroxisomal (GLXO2p), EC 1.1.3.15
   O2 + Water + glyoxylate -> proton + Hydrogen peroxide + oxalate(2-)  (peroxisome)
   Genes: (HAO1) or (HAO2) or (HAO2)
   Evidence: PMID 10777549, 4705431, 9038835

6. hydroxypyruvate decarboxylase (HPYRDC), EC 4.1.1.40
   proton + 3-hydroxypyruvate -> carbon dioxide + glycolaldehyde  (cytosol)
   Evidence: PMID 3778681

7. D-Fructose 1-phosphate D-glyceraldehyde-3-phosphate-lyase (FBA4), EC 4.1.2.13
   D-Xylulose 1-phosphate <-> Dihydroxyacetone phosphate + glycolaldehyde  (cytosol)
   Genes: (ALDOA) or (ALDOB) or (ALDOA) or (ALDOC) or (ALDOA)
   Evidence: PMID 2996495, 6284103, 6298387

8. Glycolaldehyde dehydrogenase (GCALDD), EC 1.2.1.21
   Water + Nicotinamide adenine dinucleotide + glycolaldehyde -> 2 proton + Nicotinamide adenine dinucleotide - reduced + glycolate  (cytosol)
   Genes: (ALDH3A1) or (ALDH9A1) or (ALDH1A2) or (ALDH3A2) or (ALDH3B2) or (ALDH1A2) or (ALDH3B1) or (ALDH1A1) or (ALDH1A2) or (ALDH7A1) or (ALDH1A3)
   Evidence: PMID 11434452

9. hydroxypyruvate decarboxylase, mitochondria (HPYRDCm), EC 4.1.1.40
   proton + 3-hydroxypyruvate -> carbon dioxide + glycolaldehyde  (mitochondrion)
   Evidence: PMID 3778681

10. Glycolaldehyde dehydrogenase, mitochondrial (GCALDDm), EC 1.2.1.3
   Water + Nicotinamide adenine dinucleotide + glycolaldehyde -> 2 proton + Nicotinamide adenine dinucleotide - reduced + glycolate  (mitochondrion)
   Genes: (ALDH6A1) or (ALDH5A1) or (ALDH4A1) or (ALDH18A1) or (ALDH2) or (ALDH5A1) or (ALDH1B1) or (ALDH4A1)
   Evidence: PMID 11434452, 9038835

11. hydroxypyruvate reductase (NADH) (HPYRR2x), EC 1.1.1.27
   3 proton + Nicotinamide adenine dinucleotide - reduced + 2 3-hydroxypyruvate -> Nicotinamide adenine dinucleotide + 2 (S)-Glycerate  (cytosol)
   Genes: (LDHC) or (LDHD) or (LDHB) or (LDHAL6A) or (LDHB and LDHA) or (LDHAL6B) or (LDHA) or (LDHD) or (LDHC)
   Evidence: PMID 14635115, 5635456

12. Hydroxypyruvate reductase (NADPH) (HPYRRy), EC 1.1.1.79
   proton + Nicotinamide adenine dinucleotide phosphate - reduced + 3-hydroxypyruvate -> Nicotinamide adenine dinucleotide phosphate + D-glycerate  (cytosol)
   Genes: GRHPR
   Evidence: PMID 2689175, 9038835

13. glycerate kinase (GLYCK2), EC 2.7.1.31
   ATP + D-glycerate -> ADP + proton + D-Glycerate 2-phosphate  (cytosol)
   Evidence: PMID 9038835

14. ketohexokinase (D-xylulose) (KHK2), EC 2.7.1.3
   ATP + D-xylulose -> ADP + proton + D-Xylulose 1-phosphate  (cytosol)
   Genes: (KHK) or (KHK)
   Evidence: PMID 2996495, 6284103, 6298387

15. Phosphoglycolate phosphatase (PGLYCP), EC 3.1.3.18
   Water + 2-phosphonatoglycolate(3-) -> hydrogenphosphate + glycolate  (cytosol)
   Genes: PGP
   Evidence: PMID 2164460, 6290284

Genes: ALDOA, ALDOB, ALDOC, ALDH3A1, ALDH9A1, ALDH1A2, ALDH3A2, ALDH3B2, ALDH3B1, ALDH1A1, ALDH7A1, ALDH1A3, ALDH6A1, ALDH5A1, ALDH4A1, ALDH18A1, ALDH2, ALDH1B1, LDHA, UEVLD, LDHB, LDHD, LDHAL6B, LDHAL6A, LDHC, HAO1, HAO2, GRHPR, KHK, PGP